Mir7116 PMID:28543680
GO-CAM causal activity model. Organism: Mus musculus.

Activities in causal order:
1. transmembrane transporter activity, enabled by Slc22a3 [direct assay: PMID 28543680]
   ends in: intracellular anatomical structure [PMID 28543680]
   occurs in: microglial cell [PMID 28543680]
   starts from: extracellular region [PMID 28543680]
   transports or maintains localisation of: N-methyl-4-phenylpyridinium [PMID 28543680]

2. mRNA binding, enabled by Mir7116 [direct assay: PMID 28543680]
   is causally upstream of or within, negative effect (-) step 9 (microglial cell activation) [direct assay: PMID 28543680]; step 3 (reactive gliosis) [direct assay: PMID 28543680]
   is causally upstream of or within, positive effect (+) step 5 (negative regulation of translation) [direct assay: PMID 28543680]

3. reactive gliosis
   is causally upstream of, positive effect (+) step 4 (neuron apoptotic process) [direct assay: PMID 28543680]

4. neuron apoptotic process
   occurs in: dopaminergic neuron [PMID 28543680]

5. negative regulation of translation
   input: Tnf [PMID 28543680]

6. activity of Mir7116 [direct assay: PMID 28543680]
   is causally upstream of or within step 7 (cellular response to xenobiotic stimulus) [direct assay: PMID 28543680] (MPTP (1-methyl-4-phenyl-1,2,3,6-tetrahydropyridine) is a prodrug)

7. cellular response to xenobiotic stimulus
   input: N-methyl-4-phenylpyridinium [PMID 28543680]
   MPTP (1-methyl-4-phenyl-1,2,3,6-tetrahydropyridine) is a prodrug

8. activity of Tnf [author statement supported by traceable reference: PMID 28543680]
   is causally upstream of, positive effect (+) step 9 (microglial cell activation) [author statement supported by traceable reference: PMID 28543680]

9. microglial cell activation
   part of: reactive gliosis [PMID 28543680]

Gene products: Mir7116, Slc22a3, Tnf